Pathway figure: Excessive mitophagy in granulosa cells leads to follicular atresia
Paper: The role of mitophagy in female reproductive system diseases: from molecular mechanisms to therapeutic strategies. Huiyi Zhao, et al. Front Endocrinol (Lausanne). 2025 Nov 18;16(NA). PMC12668967, F1
Candidate Homo sapiens genes, from OCR of the figure and alias matching: OPTN, NDP, FUNDC1, BNIP3

Caption: Excessive mitophagy in granulosa cells leads to follicular atresia. The molecular mechanism and progression of mitophagy involve two major pathways: the ubiquitin-dependent pathway and the ubiquitin-independent pathway. The PINK1/Parkin pathway represents a canonical example of the ubiquitin-dependent mitophagy mechanism. Under pathological conditions, such as oxidative stress, mitochondrial membrane depolarization results in the stable accumulation of PINK1 on the outer mitochondrial membrane, where it undergoes autophosphorylation and becomes activated. Activated PINK1 phosphorylates ubiquitin molecules, which facilitates the recruitment of cytosolic Parkin to the mitochondrial surface and activates its E3 ubiquitin ligase activity through phosphorylation. Parkin then catalyzes the assembly of ubiquitin chains on mitochondrial surface proteins, thereby labeling damaged mitochondria for selective degradation and establishing a positive feedback loop that amplifies the mitophagy signal. Ubiquitin-binding autophagy receptors, including OPTN, NDP52, p62, NBR1, and TAX1BP1, recognize these ubiquitinated proteins and bridge the interaction with LC3-positive autophagosomal membranes, thereby mediating the selective engulfment and lysosomal degradation of impaired mitochondria. In contrast, the ubiquitin-independent pathway primarily relies on the direct interaction between mitochondrial outer membrane proteins, such as Nix, BNIP3, and FUNDC1, and LC3 or its homologs to initiate mitophagy. The overall process of mitophagy can be delineated into four sequential stages: initiation, sequestration of dysfunctional mitochondria via autophagosome formation, fusion of autophagosomes with lysosomes, and degradation of mitochondrial components within autolysosomes to ensure the elimination of damaged mitochondria. This schematic illustrates the pathogenic cascade through which excessive mitophagy, driven by oxidative stress, triggers follicular atresia in ovarian granulosa cells. The dysregulation of this quality-control mechanism leads to uncontrolled mitochondrial clearance, culminating in bioenergetic failure and the initiation of apoptosis. The subsequent extensive loss of granulosa cells directly drives follicular degeneration.Ub: ubiquitin, Parkin: PARK2 gene-encoded protein, PINK1:PTEN-induced putative kinase 1, ROS: reactive oxygen species, MMP/ΔΨm: mitochondrial membrane potential, LC3: Microtubule-Associated Protein 1 Light Chain 3, OMM: outer mitochondrial membrane, OPTN: optineurin, NDP52: nuclear dot protein 52, SQSTM1/P62: sequestosome-1, NBR1: BRCA1-associated protein 1, TAX1BP1: TAX1-binding protein 1, TBK1:TANK-Binding Kinase 1, BNIP3L/Nix: Bcl-2 interacting protein 3-like, BNIP3: Bcl-2 interacting protein 3, FUNDC1: FUN14 domain-containing 1
